MNXR157826: Transport of GluMetHis, Extracellular

Reaction: PMF [side 1] + Glutamyl-Methioninyl-Histidine [side 1] = PMF [side 2] + Glutamyl-Methioninyl-Histidine [side 2]
Mass and charge balanced. Transport between compartments.
Compounds:
- PMF (MNXM01; mnx:PMF), H, charge 1, SMILES [H+]
- Glutamyl-Methioninyl-Histidine (MNXM744719; biggM:glumethis), C16H24N5O6S, charge -1, SMILES CSCCC(NC(=O)[C@H](N)CCC(=O)[O-])C(=O)N[C@H](CC1=CNC=N1)C(=O)O

The same reaction in each source database:
- BiGG GLUMETHISt (Transport of GluMetHis, Extracellular): H+ [cytosol] + Glutamyl-Methioninyl-Histidine [cytosol] = H+ [extracellular] + Glutamyl-Methioninyl-Histidine [extracellular]
- VMH GLUMETHISt: h [extracellular] + Glutamyl-Methioninyl-Histidine [extracellular] => h [cytosol] + Glutamyl-Methioninyl-Histidine [cytosol]
